IG_AdhesionProteins;StructuralAndAdhesion
Organism: Homo sapiens
Source: Surfaceome, subclasses

Members (44):
- BCAM, CADM1, CADM2, CADM3, CD22, CD33, CEACAM1, CEACAM19, CEACAM20, CEACAM21, CEACAM3, CEACAM4, CEACAM5, CEACAM6, CEACAM7, CEACAM8, CHL1, CLMP, DSCAM, DSCAML1, IGSF9, IGSF9B, JAM2, JAML, L1CAM, MAG, NCAM1, NCAM2, NFASC, NRCAM, SDK1, SDK2, SIGLEC10, SIGLEC11, SIGLEC12, SIGLEC14, SIGLEC15, SIGLEC16, SIGLEC5, SIGLEC6, SIGLEC7, SIGLEC8, SIGLEC9, VSIG10L